(Man)1(Ser/Thr)1 (cpd21719) in ModelSEED biochemistry

KEGG G13027

Formed in:
- Protein serine + Dolichyl phosphate D-mannose <=> Dolichyl phosphate + (Man)1(Ser/Thr)1 (rxn39838)
Consumed in:
- UDP-N-acetylglucosamine + (Man)1(Ser/Thr)1 <=> UDP + (GlcNAc)1(Man)1(Ser/Thr)1 (rxn39837)
- GDP-mannose + (Man)1(Ser/Thr)1 <=> GDP + (Man)2(Ser/Thr)1 (rxn39941)